FNIP1 (Homo sapiens): relations recorded in PhosphoSitePlus

FNIP1 has its phosphorylation controlled by CSNK2A1 [PMID 21983960, 22424773, 24275569, 24719451, 25850435, 30699359].